Pathway figure: Pathway for conversion of glycolytic product, pyruvic acid, into acetyl-S-CoA and lactic acid involving different enzymes and their respective coenzymes
Paper: Studies on the ameliorative effect of curcumin on carbofuran induced perturbations in the activity of lactate dehydrogenase in wistar rats. Sunil Kumar Jaiswal, et al. Saudi J Biol Sci. 2018 Dec;25(8):1585-1592. PMC6303160, S1

Caption: Pathway for conversion of glycolytic product, pyruvic acid, into acetyl-S-CoA and lactic acid involving different enzymes and their respective coenzymes. The conversion of pyruvic acid into acetyl-S-CoA catalyzed by pyruvate dehydrogenase complex (PDH: E1 + E2 + E3) and its reduction into lactic acid catalyzed by lactate dehydrogenase (LDH) are indicated on the left side of scheme. The entry of acetyl-S-CoA into Kreb’s cycle is shown by an arrow. The utilization of coenzymes such as thiaminepyrophosphate (TPP), acetyl-S-CoA and acyllipoyllysine as well as flavin adenine dinucleotide (FAD) by pyruvate dehydrogenase (E1), dihydroliyltransacetylase (E2) and dihydrolipoyl dehydrogenase (E3), respectively are also displayed. The inhibitions of Kreb’s cycle as well as the activity of acetylcholinesterase (AChE) by pesticides are demonstrated on the top of the scheme.
